Curated chemical-gene interactions, Comparative Toxicogenomics Database
Organism: Homo sapiens

The compound results in increased activity of protein:
- HSF1 (PMID 34170685)

Interactions in context:
- the compound inhibits the reaction [GSTP1 protein results in increased metabolism of 1-chloro-2,4-dinitrobenzene-glutathione conjugate] (PMID 23769903)

Compound: Oxyphenbutazone (MeSH D010113)
